MetR regulon
Shewanella sediminis HAW-EB3, RegPrecise 3

Biological process: Methionine biosynthesis
Effector: Homocysteine
Regulator family: LysR
Regulator locus tag: Ssed_3556
Regulog: MetR - Shewanellaceae
Regulator type: Transcription factor
Regulation mode: activator (repressor)
Size: 5 genes in 4 operons
Method: comparative genomics reconstruction; positions are relative to the first gene's start codon

Regulated operons:
Operon metE
  Sites: ATGAATTTTGTTCAT at -191 (score 4.7); TTGAAATCAATTCGT at -169 (score 4.6)
  metE (Ssed_3555): 5-methyltetrahydropteroyltriglutamate--homocysteine methyltransferase (EC 2.1.1.14)
Operon metR
  Sites: GTGAGCAGAATTCAG at -190 (score 4); ACGAATTGATTTCAA at -59 (score 4.6); ATGAACAAAATTCAT at -37 (score 4.7)
  metR (Ssed_3556): Homocysteine-responsive transcriptional regulator of methionine metabolism, LysR family
Operon ilvI-ilvH
  Site: GTGAATTTTTTTCAT at -247 (score 4.6)
  ilvI (Ssed_2666): Acetolactate synthase large subunit (EC 2.2.1.6)
  ilvH (Ssed_2667): Acetolactate synthase small subunit (EC 2.2.1.6)
Operon glyA
  Sites: TTGAATTGTCTTCAA at -218 (score 4.4); ATGAGTTTCCTTCGA at -199 (score 4.1)
  glyA (Ssed_1271): Serine hydroxymethyltransferase (EC 2.1.2.1)
